NR6A1: pathway-derived functional interactions
Reactome functional interaction network. Organism: Homo sapiens.

- NR6A1 inhibits (-) and is acted on by [activation, inhibition] NANOG, POU5F1, SOX2.
- NR6A1 is acted on by [expression control] EP300, RAD21, SIX5, ZBTB7A.
- NR6A1 is functionally linked, without direction, to [same complex, shared input] MED1, NCOR1, NCOR2.